CTDP1 (Homo sapiens): relations recorded in PhosphoSitePlus

CTDP1 has its phosphorylation controlled by CSNK2A1 [PMID 12591939, 15302935, 15723518, 16964243, 18669648, 19215094 and 14 more].